# UDP-D-galactose + Globoside <=> UDP + IV4-alpha-Gal-Gb4Cer
KEGG reaction R11376

[Equation]
UDP-D-galactose + Globoside <=> UDP + IV4-alpha-Gal-Gb4Cer

[Pathways]
Glycosphingolipid biosynthesis - globo and isoglobo series (map00603)
Metabolic pathways (map01100)

[Enzymes]
lactosylceramide 4-alpha-galactosyltransferase (EC 2.4.1.228)

[Orthologs]
lactosylceramide 4-alpha-galactosyltransferase (A4GALT, K01988): human A4GALT; Arabidopsis AT1G61050, AT2G38150, AT2G38152, AT3G09020, AT5G01250

[Cross-references]
RHEA: 56187
